Pathway figure: Schematic model of the inhibition of the VEGF/VEGFR signaling pathway in HCC cells by BD0801
Paper: Molecular targeting of VEGF/VEGFR signaling by the anti-VEGF monoclonal antibody BD0801 inhibits the growth and induces apoptosis of human hepatocellular carcinoma cells in vitro and in vivo. Lin Liu, et al. Cancer Biol Ther. 2017;18(3):166-176. PMC5389424, Figure 5
Possible Homo sapiens genes, matched automatically to the figure's text: AKT1, KDR, CCND1, AKT3, AKT2, VEGFA, FLT1, FLT4, MAPK3, MAPK1

Caption: (A) Schematic model of the inhibition of the VEGF/VEGFR signaling pathway in HCC cells by BD0801. (P) denotes protein phosphorylation.
